TRAPPC12: pathway-derived functional interactions
Reactome functional interaction network. Organism: Homo sapiens.

- TRAPPC12 acts on [catalysis] CHM, CHML, GDI1, GDI2, RAB1A.
- TRAPPC12 is functionally linked, without direction, to [same complex] TRAPPC1, TRAPPC10, TRAPPC11, TRAPPC13, TRAPPC2B, TRAPPC2L, TRAPPC3, TRAPPC4, TRAPPC5, TRAPPC6A, TRAPPC6B, TRAPPC8, TRAPPC9.